Relations of Homo sapiens GJA10 in Comparative Toxicogenomics Database, through Pathway Commons
Pathway Commons computed the links between genes from records about chemicals. Many just mean that two genes share a chemical or a treatment in the cited papers.

GJA10 is affected by CGP 52608 [PMID 28238834]; Resveratrol [PMID 23557933]; aflatoxin B1 [PMID 27153756]; aristolochic acid A [PMID 33212167]; benzo[a]pyrene [PMID 27901495]; perfluorohexanesulfonic acid [PMID 25812627]; perfluorononanoic acid [PMID 25812627]; perfluorooctane-1-sulfonic acid [PMID 25812627]; perfluorooctanoic acid [PMID 25812627]; permethrin [PMID 37047231].
GJA10 is in a complex with RORA.